# dut-slmA

Organism: Escherichia coli K-12 MG1655
Source: RegulonDB 14.5
Location: 3813929-3815090, forward strand
Promoter sequences: the transcription start is the capital letter

Genes in order:
1. dut (b3640): dUTP diphosphatase
2. slmA (b3641): nucleoid occlusion factor SlmA

Transcription units:
- dut, slmA, from promoter dutp (sigma70), start -77 from dut, sequence tgtttcccagccaactcaaggatttaacagcgacaacaacgcattacaccttttctggcaGgacggagataaagtcttacc. Strong evidence, PMID 2830228, 2999089, 6139280.
